MNXR163827: reaction in the MetaNetX namespace

Reaction: 2 N-Methyl-cyclo(L-Trp-L-Phe) (MNXM814745) = (-)-Ditryptophenaline (MNXM814746)
Not balanced or not checked.
Compounds:
- N-Methyl-cyclo(L-Trp-L-Phe) (MNXM814745; keggC:C22143), C21H21N3O2, charge 0, SMILES CN1C(=O)[C@H](CC2=CNC3=CC=CC=C23)NC(=O)[C@@H]1CC1=CC=CC=C1
- (-)-Ditryptophenaline (MNXM814746; keggC:C22144), C42H40N6O4, charge 0, SMILES CN1C(=O)[C@@H]2C[C@@]3([C@@]45C[C@H]6C(=O)N(C)[C@@H](CC7=CC=CC=C7)C(=O)N6[C@@H]4NC4=C5C=CC=C4)C4=C(C=CC=C4)N[C@H]3N2C(=O)[C@@H]1CC1=CC=CC=C1
EC numbers: 1.-.-.-

The same reaction in each source database:
- KEGG R12415: 2 N-Methyl-cyclo(L-Trp-L-Phe) <=> (-)-Ditryptophenaline
